MNXR200966: reaction in the MetaNetX namespace

Reaction: a 1-acyl-sn-glycero-3-phosphocholine + a 1,2-diacyl-sn-glycero-3-phosphate = a 1,2-diacyl-sn-glycero-3-phosphocholine + a 1-acyl-sn-glycero-3-phosphate
Not balanced or not checked.
Compounds:
- a 1-acyl-sn-glycero-3-phosphocholine (MNXM1108002; chebi:58168), C9H19NO7P*, charge 0, SMILES [*]C(=O)OC[C@@H](O)COP(=O)([O-])OCC[N+](C)(C)C
- a 1,2-diacyl-sn-glycero-3-phosphate (MNXM1364417; chebi:58608), C5H5O8P*2, charge -2, SMILES [*]C(=O)OC[C@H](COP(=O)([O-])[O-])OC([*])=O
- a 1,2-diacyl-sn-glycero-3-phosphocholine (MNXM1364390; chebi:57643), C10H18NO8P*2, charge 0, SMILES [*]C(=O)OC[C@H](COP(=O)([O-])OCC[N+](C)(C)C)OC([*])=O
- a 1-acyl-sn-glycero-3-phosphate (MNXM728506; chebi:57970), C4H6O7P*, charge -2, SMILES [*]C(=O)OC[C@@H](O)COP(=O)([O-])[O-]

The same reaction in each source database:
- Rhea 67672: a 1,2-diacyl-sn-glycero-3-phosphate + a 1-acyl-sn-glycero-3-phosphocholine = a 1-acyl-sn-glycero-3-phosphate + a 1,2-diacyl-sn-glycero-3-phosphocholine
